Sm complex
Organism: Homo sapiens
Complex Portal accession: CPX-6033
Also called: snRNP core complex; snRNP Sm core complex

Essential role in pre-mRNA splicing. Form a heteroheptameric complex on binding to a conserved Sm site [consensus AU(4-6)G] found in single-stranded regions of U1, U2, U4 and U5 snRNAs. U1, U2, U4 and U5 snRNAs are produced in the nucleus by RNA polymerase II and exported to the cytoplasm, where the Sm proteins bind to them and promote the hypermethylation of the N7-monomethyl guanosine cap at their 5'-ends, to produce the 2,2,7-trimethyl guanosine cap structure.

Properties: Sm proteins contain an N-terminal alpha-helix followed by a strongly bent five-stranded beta-sheet Strand beta-5 of each Sm protein is paired with strand beta-4 of the clockwise neighbour, while its beta-4 strand is paired with strand beta-5 of the counterclockwise neighbour. Phosphates, riboses and bases of the Sm site nucleotides are arranged in three concentric circles, with the phosphates forming the inner surface of a pore and the bases radiating outwards and lying in pockets provided by the Sm proteins. The seven Sm proteins have unique N and C terminal tails that enable distinct interactions with different snRNAs, with snRNA passing through the Sm ring in a wheel and spoke-type arrangement.

Gene Ontology: 7-methylguanosine cap hypermethylation (GO:0036261); U4 snRNP (GO:0005687); mRNA splicing, via spliceosome (GO:0000398); snRNA binding (GO:0017069); U5 snRNP (GO:0005682); U1 snRNP (GO:0005685); U2 snRNP (GO:0005686)

Components:
SNRPB (Small nuclear ribonucleoprotein-associated proteins B and B', UniProt P14678)
SNRPE (Small nuclear ribonucleoprotein E, UniProt P62304)
SNRPF (Small nuclear ribonucleoprotein F, UniProt P62306)
SNRPG (Small nuclear ribonucleoprotein G, UniProt P62308)
SNRPD1 (Small nuclear ribonucleoprotein Sm D1, UniProt P62314)
SNRPD2 (Small nuclear ribonucleoprotein Sm D2, UniProt P62316)
SNRPD3 (Small nuclear ribonucleoprotein Sm D3, UniProt P62318)

Reactome: R-HSA-71910
Evidence: biological system reconstruction evidence based on inference from background scientific knowledge used in manual assertion (ECO:0005547)
References: PMID 15564372, PMID 21113136